N-acetylglutamic acid
organism not stated, Comparative Toxicogenomics Database, MeSH C016195

Interactions in context:
- N-acetylglutamic acid affects the reaction [H3B-120 results in decreased activity of CPS1 protein] (PMID 32017919)
